Inhibition of Fyna
Key event 1884, AOP-Wiki

Level of organisation: Molecular
Cell type: cell
Organ: brain
Component: process protein tyrosine kinase activity (GO:0004713), object tyrosine-protein kinase fyna (zebrafish) (PR:Q6EWH2), action decreased
Downstream events: Inhibition of Plxna2
Taxa (evidence): zebrafish (high)
Life stages: Larvae (high)
Sex: Unspecific (high)

Part of:
- Inhibition of Fyna leading to increased mortality via decreased eye size (Microphthalmos) (AOP 399, as molecular initiating event)

How it works:
Src family kinases (SFKs) include nine members (i.e., Src, Fyn, Yes, Blk, Yrk, Fgr, Hck, Lck and Lyn) and regulate multiple signal transduction pathways involved in growth, proliferation, differentiation, migration, metabolism and apoptosis, interacting with a diverse array of molecules, including growth factor receptors, cell–cell adhesion receptors, integrins and steroid hormone receptors (Schenone et al., 2007). Protein kinases enable transfer of γ phosphate of ATP to specific amino acids of protein substrates (tyrosine, serine, threonine, or even histidine residues) (Saito, 2001). There are two major groups of tyrosine kinases: receptor and nonreceptor tyrosine kinases. Nonreceptor tyrosine kinases (cytoplasmatic proteins) are important components of signaling pathways through different receptors such as receptor tyrosine kinases, G-protein coupled receptors, or T-cell receptors (TCR) on the cell surface (Hanrs & Hunter, 1995).
Fyna (Src family tyrosine kinase A) is a nonreceptor tyrosine kinase. It is involved in several processes, including adherens junction maintenance and gastrulation. Fyna localizes to the cytosol and the nucleus. It is expressed in the central nervous system, olfactory placode, peripheral olfactory organ, and retina. Human ortholog(s) of this gene are implicated in Alzheimer's disease and schizophrenia. Zebrafish Fyna gene is orthologous to human FYN (FYN proto-oncogene, Src family tyrosine kinase) (ZFIN Gene: Fyna, n.d.) and shares 89% sequence identity (full length sequence and kinase domain) with the human FYN gene (Challa & Chatti, 2013).
The Src family kinases are of a modular nature, consisting of a unique N-terminal sequence, three protein modules including the SH3, SH2, and kinase domains, and a C-terminal tail. The modules play an important role in enzyme reactions (Lamers et al., 2003). Fyna kinase activity, like that of other Src family kinases, is regulated by intramolecular interactions that depend on equilibrium between tyrosine phosphorylation and dephosphorylation. In the basal state, catalytic activity is constrained by engagement of the SH2 domain by a phosphorylated C-terminal tyrosine 531 (Krämer-Albers & White, 2011), after activation enzymes transmit signals from several surface receptors to target proteins by phosphorylating tyrosine residues (Sen and Johnson, 2011). Crystal structures of the SH2 and SH3 domains of the Fyna kinase reveal its binding specificity for peptide inhibitors (Morton et al., 1996; Mulhern et al., 1997). Binding of inhibitors to fyna domains inhibits its activity. Research in inhibition of Fyna kinase is mostly due its role in Alzheimer's disease (AD) and anti-inflamatory therapy (Löwenberg et al., 2005).
There are multiple known Fyna kinase inhibitors (see Evidence for perturbation by stressor).

How it is measured or detected:
Changes in activity of Fyna kinase can be evaluated with enzyme-linked immunosorbent assay (ELISA). This type of ELISA method is based on kinase phosphorylation of an immobilized substrate, which is detected using anti-tyrosine phosphate antibody. The extent of the substrate phosphorylation can be measured by absorbance, fluorescence, or fluorescence polarization (Jelić et al., 2007).
Adp-GloTM Kinase Assay can be used to measure Fyna kinase activity. The assay is well suited for measuring the effects chemical compounds have on the activity of a broad range of purified kinases, making it ideal for both primary screening as well as kinase selectivity profiling (Zegzouti et al., 2009).

Taxonomic applicability:
Theoretically, this MIE is applicable to any organisms with the Fyna kinase (zebrafish and other vertebrate models). While, in zebrafish Fyna inhibition was achieved with kinase dead (KD) point mutant of Fyna (St. Clair et al., 2018), chemical inhibition most pertaining to this AOP was mostly studied in human (Green et al., 2009; Jelić et al., 2007; Kinoshita et al., 2006; Lamers et al., 2003; Toullec et al., 1991) and mouse (Morisot et al., 2019; Nygaard et al., 2014) cell lines.

References:
Challa, A. K., & Chatti, K. (2013). Conservation and Early Expression of Zebrafish Tyrosine Kinases Support the Utility of Zebrafish as a Model for Tyrosine Kinase Biology. 10(3). https://doi.org/10.1089/zeb.2012.0781
Green, T. P., Fennell, M., Whittaker, R., Curwen, J., Jacobs, V., Allen, J., Logie, A., Hargreaves, J., Hickinson, D. M., Wilkinson, R. W., Elvin, P., Boyer, B., Carragher, N., Plé, P. A., Bermingham, A., Holdgate, G. A., Ward, W. H. J., Hennequin, L. F., Davies, B. R., & Costello, G. F. (2009). Preclinical anticancer activity of the potent, oral Src inhibitor AZD0530. Molecular Oncology, 3(3), 248–261. https://doi.org/10.1016/j.molonc.2009.01.002
Hanrs, S. K., & Hunter, T. (1995). The eukaryotic protein kinase superfamily: idnase. (catalytic) domam structure and classification. https://doi.org/10.1096/fasebj.9.8.7768349
Jelić, D., Mildner, B., Koštrun, S., Nujić, K., Verbanac, D., Čulić, O., Antolović, R., & Brandt, W. (2007). Homology modeling of human Fyn kinase structure: Discovery of rosmarinic acid as a new Fyn kinase inhibitor and in Silico study of its possible binding modes. Journal of Medicinal Chemistry, 50(6), 1090–1100. https://doi.org/10.1021/jm0607202
Kinoshita, T., Matsubara, M., Ishiguro, H., Okita, K., & Tada, T. (2006). Structure of human Fyn kinase domain complexed with staurosporine. Biochemical and Biophysical Research Communications, 346(3), 840–844. https://doi.org/10.1016/j.bbrc.2006.05.212
Krämer-Albers, E.-M., & White, R. (2011). From axon-glial signalling to myelination: the integrating role of oligodendroglial Fyn kinase. Cell. Mol. Life Sci. https://doi.org/10.1007/s00018-010-0616-z
Lamers, M. B. A. C., Antson, A. A., Hubbard, R. E., Scott, R. K., & Williams, D. H. (2003). ￼Structure of the Protein Tyrosine Kinase Domain of C-terminal Src Kinase (CSK) in Complexwith Staurosporine. J. Mol. Bi(285), 713–725. papers2://publication/uuid/CBF6FE3B-FE88-4A68-9E4A-EC387CF85D43
Löwenberg, M., Tuynman, J., Bilderbeek, J., Gaber, T., Buttgereit, F., Van Deventer, S., Peppelenbosch, M., & Hommes, D. (2005). Rapid immunosuppressive effects of glucocorticoids mediated through Lck and Fyn. Blood, 106(5), 1703–1710. https://doi.org/10.1182/blood-2004-12-4790
Morisot, N., Berger, A. L., Phamluong, K., Cross, A., & Ron, D. (2019). The Fyn kinase inhibitor, AZD0530, suppresses mouse alcohol self-administration and seeking. Addiction Biology, 24(6), 1227–1234. https://doi.org/10.1111/adb.12699
Nygaard, H. B., Van Dyck, C. H., & Strittmatter, S. M. (2014). Fyn kinase inhibition as a novel therapy for Alzheimer’s disease. Alzheimer’s Research and Therapy, 6(1), 1–8. https://doi.org/10.1186/alzrt238
Saito, H. (2001). Histidine phosphorylation and two-component signaling in eukaryotic cells. Chemical Reviews, 101(8), 2497–2509. https://doi.org/10.1021/cr000243+
Sen, B., Johnson, F.M., 2011. Regulation of Src Family Kinases in Human Cancers. J. Signal Transduct. 2011, 1–14. https://doi.org/10.1155/2011/865819
St. Clair, R. M., Emerson, S. E., D’Elia, K. P., Weir, M. E., Schmoker, A. M., Ebert, A. M., & Ballif, B. A. (2018). Fyn-dependent phosphorylation of PlexinA1 and PlexinA2 at conserved tyrosines is essential for zebrafish eye development. FEBS Journal, 285(1), 72–86. https://doi.org/10.1111/febs.14313
Toullec, D., Pianetti, P., Coste, H., Bellevergue, P., Grand-Perret, T., Ajakane, M., Baudet, V., Boissin, P., Boursier, E., Loriolle, F., Duhamel, L., Charon, D., & Kirilovsky, J. (1991). The bisindolylmaleimide GF 109203X is a potent and selective inhibitor of protein kinase C. Journal of Biological Chemistry, 266(24), 15771–15781. https://doi.org/10.1016/s0021-9258(18)98476-0
Zegzouti, H. et al. (2009) ‘ADP-Glo: A bioluminescent and homogeneous adp monitoring assay for Kinases’, Assay and Drug Development Technologies, 7(6), pp. 560–572. doi: 10.1089/adt.2009.0222.
ZFIN Gene: fyna. (n.d.). Retrieved March 14, 2021, from https://zfin.org/ZDB-GENE-030903-5#phenotype